Organism: Staphylococcus saprophyticus subsp. saprophyticus (strain ATCC 15305 / DSM 20229 / NCIMB 8711 / NCTC 7292 / S-41)

Sub-pathway: 5-phospho-alpha-D-ribose 1-diphosphate from D-ribose 5-phosphate (route I)
Step 1 of 1: Ribose-phosphate pyrophosphokinase, gene prs (SSP2256), UniProt Q49V09, EC 2.7.6.1
  D-ribose 5-phosphate + ATP = 5-phospho-alpha-D-ribose 1-diphosphate + AMP + H(+) [RHEA:15609]
  Cofactors: Mg(2+)
  Location: Cytoplasm
  Function: Involved in the biosynthesis of the central metabolite phospho-alpha-D-ribosyl-1-pyrophosphate (PRPP) via the transfer of pyrophosphoryl group from ATP to 1-hydroxyl of ribose-5-phosphate (Rib-5-P).
  Evidence for the pathway: by sequence model

Pathway: 5-phospho-alpha-D-ribose 1-diphosphate biosynthesis (metabolic intermediate biosynthesis) in Staphylococcus saprophyticus subsp. saprophyticus (strain ATCC 15305 / DSM 20229 / NCIMB 8711 / NCTC 7292 / S-41).
